# TM2D2
Organism: Homo sapiens
Identifier: Q9BX73
Protein name: TM2 domain-containing protein 2

Regulation collected from pathway and interaction resources:
AR (Androgen receptor) regulates transcription of TM2D2 [HTRIdb; PMID 20610535]
FOXP3 (Forkhead box protein P3) regulates transcription of TM2D2 [HTRIdb; PMID 20554955]

Intercellular roles and location: intracellular, transmembrane